homeobox protein OTX2
KEGG ortholog K18490
Symbol: OTX2

[Diseases]
- Growth hormone deficiency (H00254)
- Septo-optic dysplasia (H00544)
- Medulloblastoma (H01667)
- Combined pituitary hormone deficiency (H02036)
- Microphthalmia, syndromic (H02170)

[Functional classification]
- KEGG Orthology (KO) > Brite Hierarchies > Protein families: genetic information processing > Transcription factors
- Transcription factors > Eukaryotic type > Helix-turn-helix > Homeo domain Paired-related

[Genes in model organisms]
- Homo sapiens (human): OTX2
- Mus musculus (house mouse): Otx2
- Rattus norvegicus (rat): Otx2
- Danio rerio (zebrafish): otx2b, crx

[References]
- Simeone A et al. The Otx family. Curr Opin Genet Dev 12:409-15 (2002) doi:10.1016/S0959-437X(02)00318-0
- Larsen KB et al. Expression of the homeobox genes OTX2 and OTX1 in the early developing human brain. J Histochem Cytochem 58:669-78 (2010) doi:10.1369/jhc.2010.955757
